A drug

Properties
* Formula: C17H21NO. C6H8O7
* Exact mass: 447.1893
* Mol weight: 447.48

Efficacy
* Antiallergic, H1 receptor antagonist

Targets
* HRH1

Pathways of the targets
* Calcium signaling pathway (hsa04020)
* Neuroactive ligand-receptor interaction (hsa04080)

Interactions
* Drug interaction

Class
* Anti-allergic agent
* DG01557  Histamine receptor antagonist
* DG01482  Histamine receptor H1 antagonist

Name of this drug: Diphenhydramine citrate (USP)
KEGG drug D03854

Classification
* Anatomical Therapeutic Chemical (ATC) classification > D DERMATOLOGICALS > D04 ANTIPRURITICS, INCL. ANTIHISTAMINES, ANESTHETICS, ETC. > D04A ANTIPRURITICS, INCL. ANTIHISTAMINES, ANESTHETICS, ETC. > D04AA Antihistamines for topical use > D04AA32 Diphenhydramine
* Anatomical Therapeutic Chemical (ATC) classification > R RESPIRATORY SYSTEM > R06 ANTIHISTAMINES FOR SYSTEMIC USE > R06A ANTIHISTAMINES FOR SYSTEMIC USE > R06AA Aminoalkyl ethers > R06AA02 Diphenhydramine
* Drug groups > Anti-allergic agent > DG01557  Histamine receptor antagonist > DG01482  Histamine receptor H1 antagonist > DG00390  Diphenhydramine
* Target-based classification of drugs > G Protein-coupled receptors > Rhodopsin family > Histamine > HRH1
* Rx-to-OTC switch list in the USA [br08315.html]

Comment
* Component of Advil PM (TN)
* ATC code: D04AA32 R06AA02
* Chemical structure group: DG00390
* Product (DG00390): D00300<JP> D00669<JP/US> D00520<JP/US>

Cross-references
* CAS: 88637-37-0
* PubChem: 17397939
* LigandBox: D03854
* J-GLOBAL: J349.769K
